retinal dehydrogenase
KEGG ortholog K07249
Symbol: ALDH1A
EC: 1.2.1.36

[Reactions catalysed]
  Retinal + NAD+ + H2O <=> Retinoate + NADH + H+ (R02123)
  9-cis-Retinal + NAD+ + H2O <=> 9-cis-Retinoic acid + NADH + H+ (R08385)

[Pathways]
  Retinol metabolism (map00830)
  Metabolic pathways (map01100)

[Diseases]
  Microphthalmia (H01027)
  Congenital diaphragmatic hernia (H01241)

[Functional classification]
  Enzymes > 1. Oxidoreductases > 1.2  Acting on the aldehyde or oxo group of donors > 1.2.1  With NAD+ or NADP+ as acceptor > 1.2.1.36  retinal dehydrogenase

[Genes in model organisms]
  Homo sapiens (human): ALDH1A1, ALDH1A3, ALDH1A2
  Mus musculus (house mouse): Aldh1a1, Aldh1a2, Aldh1a7, Aldh1a3
  Rattus norvegicus (rat): Aldh1a2, Aldh1a7, Aldh1a1, Aldh1a3
  Danio rerio (zebrafish): aldh1a2, aldh1a3

[Cross-references]
  GO: 0001758

[References]
  Hsu LC et al. Genomic structure of the human cytosolic aldehyde dehydrogenase gene. Genomics 5:857-65 (1989) PMID:2591967
  Molotkov A and Duester G. Genetic evidence that retinaldehyde dehydrogenase Raldh1 (Aldh1a1) functions downstream of alcohol dehydrogenase Adh1 in metabolism of retinol to retinoic acid. J Biol Chem 278:36085-90 (2003) doi:10.1074/jbc.M303709200
